OptFlux repository model iYali4: Taurine and hypotaurine metabolism
Organism: Yarrowia lipolytica CLIB122
1 reaction and 1 gene.

1. taurine dioxygenase, EC 1.14.11.17
   2-oxoglutarate_C5H6O5 + oxygen_O2 + taurine_C2H7NO3S → H+_p+1 + carbon dioxide_CO2 + succinate_C4H6O4 + sulphite_H2O3S + aminoacetaldehyde_C2H6NO  (cytoplasm)
   Genes: YALI0F22825g